Automatic matches of the figure's words to Homo sapiens gene names (unchecked): TNF, GP2, ST8SIA1

Caption: Mechanism of estradiol-dependent repression of GD3S in ER-positive breast cancer cells. GD3S gene (ST8SIA1) transcription is activated by NF-κB pathway upon TNF stimulation, leading, in ER-negative breast cancer cells, to an increased expression of GD3S in the Golgi apparatus and disialoganglioside (GD3 and GD2) at the cell surface, increasing cell migration and proliferation. In ER-positive breast cancer cells, estradiol (E2)-ERα complex represses the TNF-induced up-regulation of GD3S by inhibiting NF-κB nuclear translocation [].
Paper: Role of Cytokine-Induced Glycosylation Changes in Regulating Cell Interactions and Cell Signaling in Inflammatory Diseases and Cancer. Justine H. Dewald, et al. Cells. 2016 Dec;5(4):43. PMC5187527, F4
Pathway figure: Mechanism of estradiol-dependent repression of GD3S in ER-positive breast cancer cells
